Olfr723 (MGI:MGI:3030557)
GO-CAM causal activity model. Organism: Mus musculus.

Annotated activities:
- Or4l1 acts causally upstream of or within sensory perception of smell [sequence alignment: PMID 14611657]
- Or4l1 acts causally upstream of or within G protein-coupled receptor signaling pathway [sequence alignment: PMID 14611657]
- Or4l1 has olfactory receptor activity [sequence alignment: PMID 14611657]
Other statements:
- Or4l1 (located in membrane) [sequence alignment: PMID 14611657]